Ogg1 (MGI:MGI:1097693)
GO-CAM causal activity model. Organism: Mus musculus.

Annotated activities:
- Ogg1 has 8-oxo-7,8-dihydroguanine DNA N-glycosylase activity [PMID 12447686]
- Ogg1 has DNA N-glycosylase activity [PMID 12200441]
- Ogg1 has DNA binding [PMID 19506022]
- Ogg1 has microtubule binding [PMID 15725623]
- Ogg1 acts causally upstream of or within DNA repair (occurs in liver) [PMID 12447686, PMID 17213818]
- Ogg1 acts causally upstream of or within nucleotide-excision repair [PMID 19506022]
- Ogg1 acts causally upstream of or within DNA repair [PMID 11532868]
- Ogg1 acts causally upstream of or within DNA repair (occurs in spleen) [PMID 12447686]
- Ogg1 acts causally upstream of or within negative regulation of double-strand break repair via single-strand annealing [PMID 19506022]
- Ogg1 acts causally upstream of or within base-excision repair [PMID 9207108]
- Ogg1 acts causally upstream of or within DNA damage response [PMID 19506022]
- Ogg1 acts causally upstream of or within DNA repair (occurs in metanephros) [PMID 12447686]
- Ogg1 has oxidized base lesion DNA N-glycosylase activity [PMID 12200441]
- Ogg1 has oxidized purine nucleobase lesion DNA N-glycosylase activity [PMID 10557315]
Other statements:
- Ogg1 (located in mitochondrion) [PMID 18614015]
- Ogg1 (located in nucleus) [PMID 10557315]
- Ogg1 (part of protein-containing complex) [PMID 19506022]